Polypeptide chain elongation in Streptomyces coelicolor (strain ATCC BAA-471 / A3(2) / M145)

Class: Protein biosynthesis

Member: Elongation factor P, gene efp (SCO1491), UniProt Q9KXQ9
  Location: Cytoplasm
  Function: Involved in peptide bond synthesis. Stimulates efficient translation and peptide-bond synthesis on native or reconstituted 70S ribosomes in vitro. Probably functions indirectly by altering the affinity of the ribosome for aminoacyl-tRNA, thus increasing their reactivity as acceptors for peptidyl transferase.
  Evidence for the pathway: by sequence model
